YH 439
Cavia porcellus, Comparative Toxicogenomics Database, MeSH C098009

YH 439 results in increased activity of protein:
- AHR (PMID 24136190)
